Lipopolysaccharides (part 36 of 46)
Homo sapiens, Comparative Toxicogenomics Database, MeSH D008070

- [S-(1,2-dichlorovinyl)cysteine co-treated with Lipopolysaccharides] results in decreased expression of SPTSSB mRNA (PMID 35811015)
- [S-(1,2-dichlorovinyl)cysteine co-treated with Lipopolysaccharides] results in increased expression of SPX mRNA (PMID 35811015)
- [S-(1,2-dichlorovinyl)cysteine co-treated with Lipopolysaccharides] results in increased expression of SQSTM1 mRNA (PMID 35811015)
- [S-(1,2-dichlorovinyl)cysteine affects the susceptibility to Lipopolysaccharides] which results in increased expression of SRC mRNA (PMID 35811015)
- [S-(1,2-dichlorovinyl)cysteine co-treated with Lipopolysaccharides] results in increased expression of SRC mRNA (PMID 35811015)
- [S-(1,2-dichlorovinyl)cysteine affects the susceptibility to Lipopolysaccharides] which results in increased expression of SRD5A2 mRNA (PMID 35811015)
- [S-(1,2-dichlorovinyl)cysteine co-treated with Lipopolysaccharides] results in increased expression of SRD5A2 mRNA (PMID 35811015)
- Butyric Acid inhibits the reaction [Lipopolysaccharides results in increased expression of SREBF1 mRNA] (PMID 29751049)
- ethyl 6-(N-(2-chloro-4-fluorophenyl)sulfamoyl)cyclohex-1-ene-1-carboxylate inhibits the reaction [Lipopolysaccharides results in increased expression of SREBF2 protein] (PMID 33677747)
- Lipopolysaccharides results in increased expression of and results in decreased sumoylation of SREBF2 protein (PMID 33677747)
- pyrazolanthrone inhibits the reaction [Lipopolysaccharides results in increased expression of SREBF2 protein] (PMID 33677747)
- SREBF2 protein affects the reaction [Lipopolysaccharides results in increased abundance of Cholesterol] (PMID 33677747)
- UBE2I protein inhibits the reaction [Lipopolysaccharides results in decreased sumoylation of SREBF2 protein] (PMID 33677747)
- S-(1,2-dichlorovinyl)cysteine inhibits the reaction [Lipopolysaccharides results in decreased expression of SRGAP3 mRNA] (PMID 35811015)
- [S-(1,2-dichlorovinyl)cysteine affects the susceptibility to Lipopolysaccharides] which results in increased expression of SRSF12 mRNA (PMID 35811015)
- [S-(1,2-dichlorovinyl)cysteine affects the susceptibility to Lipopolysaccharides] which results in increased expression of SRXN1 mRNA (PMID 35811015)
- [S-(1,2-dichlorovinyl)cysteine co-treated with Lipopolysaccharides] results in increased expression of SRXN1 mRNA (PMID 35811015)
- [Acetaminophen co-treated with Lipopolysaccharides] affects the expression of SSBP1 mRNA (PMID 31059760)
- [S-(1,2-dichlorovinyl)cysteine affects the susceptibility to Lipopolysaccharides] which results in increased expression of SSC5D mRNA (PMID 35811015)
- [S-(1,2-dichlorovinyl)cysteine co-treated with Lipopolysaccharides] results in decreased expression of SSC5D mRNA (PMID 35811015)
- [S-(1,2-dichlorovinyl)cysteine affects the susceptibility to Lipopolysaccharides] which results in increased expression of SSMEM1 mRNA (PMID 35811015)
- S-(1,2-dichlorovinyl)cysteine inhibits the reaction [Lipopolysaccharides results in increased expression of SSTR2 mRNA] (PMID 35811015)
- [Lipopolysaccharides co-treated with Resveratrol] results in increased expression of SSTR5-AS1 mRNA (PMID 26667767)
- [S-(1,2-dichlorovinyl)cysteine affects the susceptibility to Lipopolysaccharides] which results in increased expression of ST3GAL5 mRNA (PMID 35811015)
- [S-(1,2-dichlorovinyl)cysteine co-treated with Lipopolysaccharides] results in decreased expression of ST3GAL5 mRNA (PMID 35811015)
- [S-(1,2-dichlorovinyl)cysteine affects the susceptibility to Lipopolysaccharides] which results in increased expression of ST3GAL5-AS1 mRNA (PMID 35811015)
- [S-(1,2-dichlorovinyl)cysteine co-treated with Lipopolysaccharides] results in decreased expression of ST3GAL5-AS1 mRNA (PMID 35811015)
- [S-(1,2-dichlorovinyl)cysteine co-treated with Lipopolysaccharides] results in decreased expression of ST3GAL6 mRNA (PMID 35811015)
- [S-(1,2-dichlorovinyl)cysteine affects the susceptibility to Lipopolysaccharides] which results in increased expression of ST6GALNAC2 mRNA (PMID 35811015)
- [S-(1,2-dichlorovinyl)cysteine co-treated with Lipopolysaccharides] results in decreased expression of ST6GALNAC2 mRNA (PMID 35811015)
- [S-(1,2-dichlorovinyl)cysteine co-treated with Lipopolysaccharides] results in decreased expression of ST6GALNAC5 mRNA (PMID 35811015)
- [S-(1,2-dichlorovinyl)cysteine affects the susceptibility to Lipopolysaccharides] which results in increased expression of ST7-AS1 mRNA (PMID 35811015)
- [S-(1,2-dichlorovinyl)cysteine co-treated with Lipopolysaccharides] results in increased expression of ST7-AS1 mRNA (PMID 35811015)
- [S-(1,2-dichlorovinyl)cysteine affects the susceptibility to Lipopolysaccharides] which results in increased expression of ST8SIA5 mRNA (PMID 35811015)
- [S-(1,2-dichlorovinyl)cysteine co-treated with Lipopolysaccharides] results in decreased expression of ST8SIA5 mRNA (PMID 35811015)
- [S-(1,2-dichlorovinyl)cysteine co-treated with Lipopolysaccharides] results in decreased expression of STAC2 mRNA (PMID 35811015)
- [S-(1,2-dichlorovinyl)cysteine co-treated with Lipopolysaccharides] results in decreased expression of STAMBPL1 mRNA (PMID 35811015)
- [S-(1,2-dichlorovinyl)cysteine affects the susceptibility to Lipopolysaccharides] which results in increased expression of STAP1 mRNA (PMID 35811015)
- [S-(1,2-dichlorovinyl)cysteine co-treated with Lipopolysaccharides] results in decreased expression of STARD13 mRNA (PMID 35811015)
- [S-(1,2-dichlorovinyl)cysteine affects the susceptibility to Lipopolysaccharides] which results in increased expression of STARD4 mRNA (PMID 35811015)
- [S-(1,2-dichlorovinyl)cysteine affects the susceptibility to Lipopolysaccharides] which results in increased expression of STARD4-AS1 mRNA (PMID 35811015)
- [S-(1,2-dichlorovinyl)cysteine affects the susceptibility to Lipopolysaccharides] which results in increased expression of STARD5 mRNA (PMID 35811015)
- [S-(1,2-dichlorovinyl)cysteine affects the susceptibility to Lipopolysaccharides] which results in increased expression of STARD6 mRNA (PMID 35811015)
- alloin inhibits the reaction [Lipopolysaccharides results in increased phosphorylation of STAT1 protein] (PMID 30769049)
- Lipopolysaccharides results in increased phosphorylation of and results in increased activity of STAT1 protein (PMID 21135123)
- phenethyl isothiocyanate inhibits the reaction [Lipopolysaccharides results in increased expression of STAT1 mRNA] (PMID 23724058)
- phenethyl isothiocyanate inhibits the reaction [Lipopolysaccharides results in increased expression of STAT1 protein] (PMID 23724058)
- Plant Extracts affects the reaction [Lipopolysaccharides affects the expression of STAT1 mRNA] (PMID 28070326)
- [S-(1,2-dichlorovinyl)cysteine affects the susceptibility to Lipopolysaccharides] which results in increased expression of STAT1 mRNA (PMID 35811015)
- [S-(1,2-dichlorovinyl)cysteine affects the susceptibility to Lipopolysaccharides] which results in increased expression of STAT2 mRNA (PMID 35811015)
- alpha-cyano-(3,4-dihydroxy)-N-benzylcinnamide promotes the reaction [daphnetin inhibits the reaction [Lipopolysaccharides results in increased phosphorylation of STAT3 protein]] (PMID 37209277)
- daphnetin inhibits the reaction [Lipopolysaccharides results in increased phosphorylation of STAT3 protein] (PMID 37209277)
- Lipopolysaccharides results in increased phosphorylation of and results in increased activity of STAT3 protein (PMID 21135123)
- [Nicotine co-treated with Lipopolysaccharides] results in increased phosphorylation of STAT3 protein (PMID 21606497)
- Quercetin inhibits the reaction [Lipopolysaccharides results in decreased phosphorylation of STAT3 protein] (PMID 32329368)
- Resveratrol inhibits the reaction [Lipopolysaccharides results in increased phosphorylation of STAT3 protein] (PMID 38437956)
- [S-(1,2-dichlorovinyl)cysteine affects the susceptibility to Lipopolysaccharides] which results in increased expression of STAT4 mRNA (PMID 35811015)
- [S-(1,2-dichlorovinyl)cysteine co-treated with Lipopolysaccharides] results in increased expression of STAT4 mRNA (PMID 35811015)
- (+)-JQ1 compound inhibits the reaction [Lipopolysaccharides results in increased phosphorylation of and affects the localization of STAT5A protein] (PMID 25725100)
- Lipopolysaccharides results in increased phosphorylation of and affects the localization of STAT5A protein (PMID 25725100)
- [S-(1,2-dichlorovinyl)cysteine affects the susceptibility to Lipopolysaccharides] which results in increased expression of STAT5A mRNA (PMID 35811015)
- (+)-JQ1 compound inhibits the reaction [Lipopolysaccharides results in increased phosphorylation of and affects the localization of STAT5B protein] (PMID 25725100)
- Lipopolysaccharides results in increased phosphorylation of and affects the localization of STAT5B protein (PMID 25725100)
- [S-(1,2-dichlorovinyl)cysteine affects the susceptibility to Lipopolysaccharides] which results in increased expression of STC2 mRNA (PMID 35811015)
- [S-(1,2-dichlorovinyl)cysteine co-treated with Lipopolysaccharides] results in decreased expression of STC2 mRNA (PMID 35811015)
- [S-(1,2-dichlorovinyl)cysteine co-treated with Lipopolysaccharides] results in decreased expression of STEAP1 mRNA (PMID 35811015)
- [S-(1,2-dichlorovinyl)cysteine affects the susceptibility to Lipopolysaccharides] which results in increased expression of STEAP2 mRNA (PMID 35811015)
- [S-(1,2-dichlorovinyl)cysteine co-treated with Lipopolysaccharides] results in decreased expression of STEAP2 mRNA (PMID 35811015)
- [S-(1,2-dichlorovinyl)cysteine affects the susceptibility to Lipopolysaccharides] which results in increased expression of STEAP3 mRNA (PMID 35811015)
- [S-(1,2-dichlorovinyl)cysteine co-treated with Lipopolysaccharides] results in decreased expression of STEAP3 mRNA (PMID 35811015)
- [S-(1,2-dichlorovinyl)cysteine affects the susceptibility to Lipopolysaccharides] which results in increased expression of STEAP4 mRNA (PMID 35811015)
- [S-(1,2-dichlorovinyl)cysteine co-treated with Lipopolysaccharides] results in increased expression of STEAP4 mRNA (PMID 35811015)
- [S-(1,2-dichlorovinyl)cysteine co-treated with Lipopolysaccharides] results in decreased expression of STING1 mRNA (PMID 35811015)
- [S-(1,2-dichlorovinyl)cysteine affects the susceptibility to Lipopolysaccharides] which results in increased expression of STK17B mRNA (PMID 35811015)
- [S-(1,2-dichlorovinyl)cysteine affects the susceptibility to Lipopolysaccharides] which results in increased expression of STK26 mRNA (PMID 35811015)
- [S-(1,2-dichlorovinyl)cysteine affects the susceptibility to Lipopolysaccharides] which results in increased expression of STK31 mRNA (PMID 35811015)
- [S-(1,2-dichlorovinyl)cysteine affects the susceptibility to Lipopolysaccharides] which results in increased expression of STK33 mRNA (PMID 35811015)
- [S-(1,2-dichlorovinyl)cysteine co-treated with Lipopolysaccharides] results in increased expression of STK33 mRNA (PMID 35811015)
- [S-(1,2-dichlorovinyl)cysteine affects the susceptibility to Lipopolysaccharides] which results in increased expression of STK38L mRNA (PMID 35811015)
- [S-(1,2-dichlorovinyl)cysteine affects the susceptibility to Lipopolysaccharides] which results in increased expression of STK4-DT mRNA (PMID 35811015)
- [S-(1,2-dichlorovinyl)cysteine affects the susceptibility to Lipopolysaccharides] which results in increased expression of STOX2 mRNA (PMID 35811015)
- [S-(1,2-dichlorovinyl)cysteine co-treated with Lipopolysaccharides] results in increased expression of STOX2 mRNA (PMID 35811015)
- [S-(1,2-dichlorovinyl)cysteine affects the susceptibility to Lipopolysaccharides] which results in increased expression of STPG3-AS1 mRNA (PMID 35811015)
- [S-(1,2-dichlorovinyl)cysteine co-treated with Lipopolysaccharides] results in increased expression of STPG3-AS1 mRNA (PMID 35811015)
- [S-(1,2-dichlorovinyl)cysteine affects the susceptibility to Lipopolysaccharides] which results in increased expression of STRA6 mRNA (PMID 35811015)
- [S-(1,2-dichlorovinyl)cysteine affects the susceptibility to Lipopolysaccharides] which results in increased expression of STUM mRNA (PMID 35811015)
- [S-(1,2-dichlorovinyl)cysteine co-treated with Lipopolysaccharides] results in decreased expression of STUM mRNA (PMID 35811015)
- [S-(1,2-dichlorovinyl)cysteine affects the susceptibility to Lipopolysaccharides] which results in increased expression of STX11 mRNA (PMID 35811015)
- [S-(1,2-dichlorovinyl)cysteine co-treated with Lipopolysaccharides] results in increased expression of STX11 mRNA (PMID 35811015)
- [S-(1,2-dichlorovinyl)cysteine affects the susceptibility to Lipopolysaccharides] which results in increased expression of STX19 mRNA (PMID 35811015)
- [S-(1,2-dichlorovinyl)cysteine co-treated with Lipopolysaccharides] results in decreased expression of STX1A mRNA (PMID 35811015)
- [S-(1,2-dichlorovinyl)cysteine affects the susceptibility to Lipopolysaccharides] which results in increased expression of STXBP6 mRNA (PMID 35811015)
- [S-(1,2-dichlorovinyl)cysteine affects the susceptibility to Lipopolysaccharides] which results in increased expression of STYXL2 mRNA (PMID 35811015)
- [S-(1,2-dichlorovinyl)cysteine co-treated with Lipopolysaccharides] results in decreased expression of STYXL2 mRNA (PMID 35811015)
- [S-(1,2-dichlorovinyl)cysteine affects the susceptibility to Lipopolysaccharides] which results in increased expression of SUCNR1 mRNA (PMID 35811015)
- [S-(1,2-dichlorovinyl)cysteine co-treated with Lipopolysaccharides] results in decreased expression of SUCNR1 mRNA (PMID 35811015)
- [S-(1,2-dichlorovinyl)cysteine affects the susceptibility to Lipopolysaccharides] which results in increased expression of SUGT1P1 mRNA (PMID 35811015)
- [S-(1,2-dichlorovinyl)cysteine affects the susceptibility to Lipopolysaccharides] which results in increased expression of SULT1B1 mRNA (PMID 35811015)
- [S-(1,2-dichlorovinyl)cysteine co-treated with Lipopolysaccharides] results in decreased expression of SULT1B1 mRNA (PMID 35811015)
- [S-(1,2-dichlorovinyl)cysteine co-treated with Lipopolysaccharides] results in increased expression of SULT1C3 mRNA (PMID 35811015)
- Estrogens, Conjugated (USP) inhibits the reaction [Lipopolysaccharides results in decreased expression of SULT1E1 mRNA] (PMID 31217279)
- [S-(1,2-dichlorovinyl)cysteine affects the susceptibility to Lipopolysaccharides] which results in increased expression of SUOX mRNA (PMID 35811015)
- [S-(1,2-dichlorovinyl)cysteine affects the susceptibility to Lipopolysaccharides] which results in increased expression of SUSD3 mRNA (PMID 35811015)
- [S-(1,2-dichlorovinyl)cysteine co-treated with Lipopolysaccharides] results in decreased expression of SUSD3 mRNA (PMID 35811015)
- [S-(1,2-dichlorovinyl)cysteine affects the susceptibility to Lipopolysaccharides] which results in increased expression of SV2B mRNA (PMID 35811015)
- [S-(1,2-dichlorovinyl)cysteine co-treated with Lipopolysaccharides] results in decreased expression of SV2B mRNA (PMID 35811015)
- [S-(1,2-dichlorovinyl)cysteine affects the susceptibility to Lipopolysaccharides] which results in increased expression of SYCE2 mRNA (PMID 35811015)
- [S-(1,2-dichlorovinyl)cysteine co-treated with Lipopolysaccharides] results in increased expression of SYCP1 mRNA (PMID 35811015)
- [S-(1,2-dichlorovinyl)cysteine affects the susceptibility to Lipopolysaccharides] which results in increased expression of SYDE1 mRNA (PMID 35811015)
- [S-(1,2-dichlorovinyl)cysteine affects the susceptibility to Lipopolysaccharides] which results in increased expression of SYNC mRNA (PMID 35811015)
- [S-(1,2-dichlorovinyl)cysteine co-treated with Lipopolysaccharides] results in increased expression of SYNC mRNA (PMID 35811015)
- [S-(1,2-dichlorovinyl)cysteine co-treated with Lipopolysaccharides] results in decreased expression of SYNE3 mRNA (PMID 35811015)
- [S-(1,2-dichlorovinyl)cysteine affects the susceptibility to Lipopolysaccharides] which results in increased expression of SYNGR3 mRNA (PMID 35811015)
- [S-(1,2-dichlorovinyl)cysteine co-treated with Lipopolysaccharides] results in increased expression of SYNGR3 mRNA (PMID 35811015)
- [S-(1,2-dichlorovinyl)cysteine affects the susceptibility to Lipopolysaccharides] which results in increased expression of SYT12 mRNA (PMID 35811015)
- [S-(1,2-dichlorovinyl)cysteine co-treated with Lipopolysaccharides] results in decreased expression of SYT12 mRNA (PMID 35811015)
- [S-(1,2-dichlorovinyl)cysteine affects the susceptibility to Lipopolysaccharides] which results in increased expression of SYT16 mRNA (PMID 35811015)
- [S-(1,2-dichlorovinyl)cysteine co-treated with Lipopolysaccharides] results in increased expression of SYT16 mRNA (PMID 35811015)
- [S-(1,2-dichlorovinyl)cysteine co-treated with Lipopolysaccharides] results in decreased expression of SYT17 mRNA (PMID 35811015)
- [S-(1,2-dichlorovinyl)cysteine affects the susceptibility to Lipopolysaccharides] which results in increased expression of SYT2 mRNA (PMID 35811015)
- [S-(1,2-dichlorovinyl)cysteine co-treated with Lipopolysaccharides] results in decreased expression of SYT2 mRNA (PMID 35811015)
- [S-(1,2-dichlorovinyl)cysteine affects the susceptibility to Lipopolysaccharides] which results in increased expression of SYT4 mRNA (PMID 35811015)
- [S-(1,2-dichlorovinyl)cysteine affects the susceptibility to Lipopolysaccharides] which results in increased expression of SYT7 mRNA (PMID 35811015)
- [S-(1,2-dichlorovinyl)cysteine co-treated with Lipopolysaccharides] results in decreased expression of SYT7 mRNA (PMID 35811015)
- S-(1,2-dichlorovinyl)cysteine inhibits the reaction [Lipopolysaccharides results in increased expression of SYTL3 mRNA] (PMID 35811015)
- [S-(1,2-dichlorovinyl)cysteine affects the susceptibility to Lipopolysaccharides] which results in increased expression of SYTL5 mRNA (PMID 35811015)
- [S-(1,2-dichlorovinyl)cysteine co-treated with Lipopolysaccharides] results in increased expression of SYTL5 mRNA (PMID 35811015)
- S-(1,2-dichlorovinyl)cysteine inhibits the reaction [Lipopolysaccharides results in increased expression of TAC3 mRNA] (PMID 35811015)
- [S-(1,2-dichlorovinyl)cysteine co-treated with Lipopolysaccharides] results in decreased expression of TACC2 mRNA (PMID 35811015)
- [Acetaminophen co-treated with Lipopolysaccharides] results in decreased expression of TACO1 mRNA (PMID 31059760)
- [S-(1,2-dichlorovinyl)cysteine affects the susceptibility to Lipopolysaccharides] which results in increased expression of TACR1 mRNA (PMID 35811015)
- [S-(1,2-dichlorovinyl)cysteine affects the susceptibility to Lipopolysaccharides] which results in increased expression of TAF1A-AS1 mRNA (PMID 35811015)
- [S-(1,2-dichlorovinyl)cysteine affects the susceptibility to Lipopolysaccharides] which results in increased expression of TAF4B mRNA (PMID 35811015)
- [S-(1,2-dichlorovinyl)cysteine co-treated with Lipopolysaccharides] results in increased expression of TAGLN3 mRNA (PMID 35811015)
- [S-(1,2-dichlorovinyl)cysteine affects the susceptibility to Lipopolysaccharides] which results in increased expression of TAL2 mRNA (PMID 35811015)
- [S-(1,2-dichlorovinyl)cysteine co-treated with Lipopolysaccharides] results in decreased expression of TANC1 mRNA (PMID 35811015)
- [S-(1,2-dichlorovinyl)cysteine affects the susceptibility to Lipopolysaccharides] which results in increased expression of TAP1 mRNA (PMID 35811015)
- Lipopolysaccharides promotes the reaction [TARDBP protein binds to TNF promoter] (PMID 25202836)
- [Lipopolysaccharides promotes the reaction [TARDBP protein binds to TNF promoter]] which results in increased expression of TNF mRNA (PMID 25202836)
- Lipopolysaccharides results in increased expression of and affects the localization of TARDBP protein (PMID 25202836)
- [Acetaminophen co-treated with Lipopolysaccharides] results in decreased expression of TARS2 mRNA (PMID 31059760)
- [S-(1,2-dichlorovinyl)cysteine co-treated with Lipopolysaccharides] results in decreased expression of TBATA mRNA (PMID 35811015)
- [S-(1,2-dichlorovinyl)cysteine affects the susceptibility to Lipopolysaccharides] which results in increased expression of TBC1D10A mRNA (PMID 35811015)
- [S-(1,2-dichlorovinyl)cysteine affects the susceptibility to Lipopolysaccharides] which results in increased expression of TBC1D10C mRNA (PMID 35811015)
- [S-(1,2-dichlorovinyl)cysteine co-treated with Lipopolysaccharides] results in decreased expression of TBC1D10C mRNA (PMID 35811015)
- S-(1,2-dichlorovinyl)cysteine inhibits the reaction [Lipopolysaccharides results in decreased expression of TBC1D29P mRNA] (PMID 35811015)
- [S-(1,2-dichlorovinyl)cysteine co-treated with Lipopolysaccharides] results in decreased expression of TBC1D4 mRNA (PMID 35811015)
- S-(1,2-dichlorovinyl)cysteine inhibits the reaction [Lipopolysaccharides results in increased expression of TBILA mRNA] (PMID 35811015)
- TBK1 protein results in increased susceptibility to Lipopolysaccharides (PMID 21904615)
- [S-(1,2-dichlorovinyl)cysteine co-treated with Lipopolysaccharides] results in increased expression of TBR1 mRNA (PMID 35811015)
- [S-(1,2-dichlorovinyl)cysteine affects the susceptibility to Lipopolysaccharides] which results in increased expression of TBX15 mRNA (PMID 35811015)
- [S-(1,2-dichlorovinyl)cysteine affects the susceptibility to Lipopolysaccharides] which results in increased expression of TBX21 mRNA (PMID 35811015)
- [S-(1,2-dichlorovinyl)cysteine affects the susceptibility to Lipopolysaccharides] which results in increased expression of TBX3 mRNA (PMID 35811015)
- [S-(1,2-dichlorovinyl)cysteine affects the susceptibility to Lipopolysaccharides] which results in increased expression of TBX6 mRNA (PMID 35811015)
- [S-(1,2-dichlorovinyl)cysteine affects the susceptibility to Lipopolysaccharides] which results in increased expression of TBXA2R mRNA (PMID 35811015)
- [S-(1,2-dichlorovinyl)cysteine co-treated with Lipopolysaccharides] results in decreased expression of TBXA2R mRNA (PMID 35811015)
- [S-(1,2-dichlorovinyl)cysteine affects the susceptibility to Lipopolysaccharides] which results in increased expression of TC2N mRNA (PMID 35811015)
- [S-(1,2-dichlorovinyl)cysteine co-treated with Lipopolysaccharides] results in decreased expression of TCEA3 mRNA (PMID 35811015)
- [S-(1,2-dichlorovinyl)cysteine affects the susceptibility to Lipopolysaccharides] which results in increased expression of TCEAL8 mRNA (PMID 35811015)
- [S-(1,2-dichlorovinyl)cysteine affects the susceptibility to Lipopolysaccharides] which results in increased expression of TCF23 mRNA (PMID 35811015)
- [S-(1,2-dichlorovinyl)cysteine co-treated with Lipopolysaccharides] results in increased expression of TCF24 mRNA (PMID 35811015)
- [S-(1,2-dichlorovinyl)cysteine affects the susceptibility to Lipopolysaccharides] which results in increased expression of TCF3P1 mRNA (PMID 35811015)
- S-(1,2-dichlorovinyl)cysteine inhibits the reaction [Lipopolysaccharides results in increased expression of TCF7 mRNA] (PMID 35811015)
- S-(1,2-dichlorovinyl)cysteine inhibits the reaction [Lipopolysaccharides results in increased expression of TCIM mRNA] (PMID 35811015)
- [S-(1,2-dichlorovinyl)cysteine co-treated with Lipopolysaccharides] results in increased expression of TDH mRNA (PMID 35811015)
- Sulfasalazine inhibits the reaction [Lipopolysaccharides results in increased expression of TDO2 mRNA] (PMID 20884048)
- [S-(1,2-dichlorovinyl)cysteine affects the susceptibility to Lipopolysaccharides] which results in increased expression of TDRD7 mRNA (PMID 35811015)
- [S-(1,2-dichlorovinyl)cysteine co-treated with Lipopolysaccharides] results in decreased expression of TDRD9 mRNA (PMID 35811015)
- [S-(1,2-dichlorovinyl)cysteine affects the susceptibility to Lipopolysaccharides] which results in increased expression of TEAD4 mRNA (PMID 35811015)
- [S-(1,2-dichlorovinyl)cysteine co-treated with Lipopolysaccharides] results in decreased expression of TEK mRNA (PMID 35811015)
- [S-(1,2-dichlorovinyl)cysteine affects the susceptibility to Lipopolysaccharides] which results in increased expression of TENM3-AS1 mRNA (PMID 35811015)
- [S-(1,2-dichlorovinyl)cysteine affects the susceptibility to Lipopolysaccharides] which results in increased expression of TENT5C mRNA (PMID 35811015)
- [S-(1,2-dichlorovinyl)cysteine co-treated with Lipopolysaccharides] results in decreased expression of TESC mRNA (PMID 35811015)
- S-(1,2-dichlorovinyl)cysteine inhibits the reaction [Lipopolysaccharides results in decreased expression of TESPA1 mRNA] (PMID 35811015)
- [S-(1,2-dichlorovinyl)cysteine affects the susceptibility to Lipopolysaccharides] which results in increased expression of TET1 mRNA (PMID 35811015)
- apigenin-6,8-di-C-glycopyranoside promotes the reaction [Lipopolysaccharides results in increased expression of TET2 protein] (PMID 29567563)
- [S-(1,2-dichlorovinyl)cysteine affects the susceptibility to Lipopolysaccharides] which results in increased expression of TET2-AS1 mRNA (PMID 35811015)
- [S-(1,2-dichlorovinyl)cysteine co-treated with Lipopolysaccharides] results in increased expression of TET2-AS1 mRNA (PMID 35811015)
- [S-(1,2-dichlorovinyl)cysteine affects the susceptibility to Lipopolysaccharides] which results in increased expression of TEX11 mRNA (PMID 35811015)
- [S-(1,2-dichlorovinyl)cysteine co-treated with Lipopolysaccharides] results in decreased expression of TEX11 mRNA (PMID 35811015)
- [S-(1,2-dichlorovinyl)cysteine affects the susceptibility to Lipopolysaccharides] which results in increased expression of TEX19 mRNA (PMID 35811015)
- [S-(1,2-dichlorovinyl)cysteine co-treated with Lipopolysaccharides] results in increased expression of TEX19 mRNA (PMID 35811015)
- [S-(1,2-dichlorovinyl)cysteine co-treated with Lipopolysaccharides] results in increased expression of TEX41 mRNA (PMID 35811015)
- [S-(1,2-dichlorovinyl)cysteine affects the susceptibility to Lipopolysaccharides] which results in increased expression of TEX50 mRNA (PMID 35811015)
- [S-(1,2-dichlorovinyl)cysteine co-treated with Lipopolysaccharides] results in increased expression of TEX50 mRNA (PMID 35811015)
- [S-(1,2-dichlorovinyl)cysteine co-treated with Lipopolysaccharides] results in decreased expression of TEX9 mRNA (PMID 35811015)
- 3,4',5-trimethoxystilbene analog inhibits the reaction [Lipopolysaccharides results in increased activity of TF protein] (PMID 16507316)
- Quercetin inhibits the reaction [Lipopolysaccharides results in increased activity of TF protein] (PMID 16507316)
- Resveratrol inhibits the reaction [Lipopolysaccharides results in increased activity of TF protein] (PMID 16507316)
- rhapontigenin analog inhibits the reaction [Lipopolysaccharides results in increased activity of TF protein] (PMID 16507316)
- [Acetaminophen co-treated with Lipopolysaccharides] results in increased expression of TFAM mRNA (PMID 31059760)
- S-(1,2-dichlorovinyl)cysteine inhibits the reaction [Lipopolysaccharides results in increased expression of TFAP2A mRNA] (PMID 35811015)
- [S-(1,2-dichlorovinyl)cysteine affects the susceptibility to Lipopolysaccharides] which results in increased expression of TFAP2E mRNA (PMID 35811015)
- [Acetaminophen co-treated with Lipopolysaccharides] results in decreased expression of TFB1M mRNA (PMID 31059760)
- [Acetaminophen co-treated with Lipopolysaccharides] results in decreased expression of TFB2M mRNA (PMID 31059760)
- [Estrogens, Conjugated (USP) co-treated with Lipopolysaccharides] results in increased expression of TFF1 mRNA (PMID 31217279)
- [S-(1,2-dichlorovinyl)cysteine affects the susceptibility to Lipopolysaccharides] which results in increased expression of TFPI2 mRNA (PMID 35811015)
- [S-(1,2-dichlorovinyl)cysteine co-treated with Lipopolysaccharides] results in increased expression of TFPI2 mRNA (PMID 35811015)
- Tolterodine Tartrate inhibits the reaction [Lipopolysaccharides results in increased expression of TFRC protein] (PMID 37702107)
- 2'-hydroxyflavanone inhibits the reaction [Lipopolysaccharides results in increased secretion of TGFA protein] (PMID 32800949)
- Cannabidiol inhibits the reaction [Lipopolysaccharides results in increased secretion of TGFB1 protein] (PMID 34740670)
- Chromium inhibits the reaction [Lipopolysaccharides results in increased secretion of TGFB1 protein] (PMID 8968517)
- Cobalt inhibits the reaction [Lipopolysaccharides results in increased secretion of TGFB1 protein] (PMID 8968517)
- honokiol inhibits the reaction [Lipopolysaccharides results in increased expression of TGFB1 protein] (PMID 21147091)
- (+)-JQ1 compound inhibits the reaction [Lipopolysaccharides results in decreased expression of TGFB1 mRNA] (PMID 25725100)
- [Particulate Matter co-treated with Lipopolysaccharides] results in decreased expression of TGFB1 protein (PMID 11737050)
- Titanium inhibits the reaction [Lipopolysaccharides results in increased secretion of TGFB1 protein] (PMID 8968517)
- [Vehicle Emissions co-treated with Lipopolysaccharides] results in decreased expression of TGFB1 protein (PMID 11737050)
- [S-(1,2-dichlorovinyl)cysteine affects the susceptibility to Lipopolysaccharides] which results in increased expression of TGFB3 mRNA (PMID 35811015)
- apigenin-6,8-di-C-glycopyranoside inhibits the reaction [Lipopolysaccharides results in increased secretion of TGFBI protein] (PMID 26084452)
- Plant Extracts affects the reaction [Lipopolysaccharides affects the expression of TGFBI mRNA] (PMID 28070326)
- scolymoside inhibits the reaction [Lipopolysaccharides results in increased secretion of TGFBI protein] (PMID 26084452)
- Triterpenes inhibits the reaction [Lipopolysaccharides results in increased expression of TGFBI mRNA] (PMID 27887929)
- Triterpenes inhibits the reaction [Lipopolysaccharides results in increased secretion of TGFBI protein] (PMID 27887929)
